Organisms with evidence: Actinomyces bovis, Actinomyces israelii, Actinomyces viscosus, Agrobacterium tumefaciens, Bacteroides eggerthii, Bacteroides fragilis, Bacteroides ovatus, Bacteroides thetaiotaomicron, Bacteroides vulgatus, Bradyrhizobium japonicum, Brucella abortus, Brucella melitensis, Corynebacterium flavescens, Corynebacterium nephridii, Gluconobacter albidus, Gluconobacter cerinus, Gluconobacter oxydans, Homo sapiens, Komagataeibacter xylinus, Leifsonia aquatica, Nocardiopsis dassonvillei, Parabacteroides distasonis, Paracoccus denitrificans, Porphyromonas asaccharolytica, Prevotella melaninogenica, Prevotella oralis, Pseudomonas denitrificans, Rathayibacter iranicus, Rathayibacter tritici, Rhodobacter sphaeroides, Rhodomicrobium vannielii, Rhodopseudomonas palustris, Rhodospirillum rubrum, Schizosaccharomyces pombe, Serratia plymuthica, Xanthobacter autotrophicus
Source: MetaCyc

Reaction steps:
1. (2E,6E)-farnesyl diphosphate + 7 isopentenyl diphosphate => all-trans-decaprenyl diphosphate + 7 diphosphate (EC 2.5.1.91)
   enzyme: decaprenyl diphosphate synthase [Homo sapiens], encoded by PDSS1 (Q5T2R2) + PDSS2 (Q86YH6)

Genes (2): PDSS1, PDSS2

The pathway described above is: all-trans-decaprenyl diphosphate biosynthesis

Identifier: PWY-5806
Pathway class: All-trans Polyprenyl Diphosphate Biosynthesis
Linked pathways: all-trans-decaprenyl diphosphate -> menaquinol-10 biosynthesis
Expected taxonomic range: Eukaryota; Bacteria
References: PMID 7022156, 11583838

Summary:
In this pathway multiple units of isopentenyl diphosphate (IPP) undergo a series of polymerizations to form a polyisoprenoid chain.

The sequential addition of isoprenyl units to (2E,6E)-farnesyl diphosphate is performed by polyprenyl diphosphate synthase enzymes such as the Escherichia coli K-12 enzyme octaprenyl diphosphate synthase or the human decaprenyl diphosphate synthase.

Additional isoprenoid units are added to a maximal length that is determined by the specific enzyme. Most organisms generate polyprenyl chains of predominantly one length. Once completed, the polyprenyl chain is incorporated into other molecules, such as quinones. The enzyme that attaches the polyprenyl chain to the quinone precursor molecule does not have a preference towards a particular length. Thus, the length of the polyprenyl chain in the mature quinone molecule is determined by the predominant polyprenyl diphosphate synthase enzyme of the organism.

In most organisms there is one type of a predominant quinone, with a specific polyprenyl chain length. However, most organisms also have minor amounts of quinones with a different polyprenyl chain length. For a review detailing the polyprenyl chain length in different bacteria, see [PMID 7022156].
